Organism: Xanthomonas citri pv. citri (strain 306)

Member: tRNA-cytidine(32) 2-sulfurtransferase, gene ttcA (XAC4224), UniProt Q8PEW6, EC 2.8.1.-
  cytidine(32) in tRNA + S-sulfanyl-L-cysteinyl-[cysteine desulfurase] + AH2 + ATP => 2-thiocytidine(32) in tRNA + L-cysteinyl-[cysteine desulfurase] + A + AMP + diphosphate + H(+) [RHEA:57048]
  Cofactors: Mg(2+), [4Fe-4S] cluster
  Location: Cytoplasm
  Evidence for the pathway: by sequence model

Pathway: tRNA modification in Xanthomonas citri pv. citri (strain 306).
